Curated chemical-gene interactions, Comparative Toxicogenomics Database
Organism: organism not stated

The compound binds to protein:
- ABCC2 (PMID 22521610)

Interactions in context:
- ABCC2 protein affects the susceptibility to the compound (PMID 22521610)
- ABCC2 protein results in increased transport of [the compound binds to Glutathione] (PMID 21070799)

Compound: 1-Naphthylisothiocyanate (MeSH D015058)
